TLR5 (toll-like receptor 5)
Signalling relations curated in SPIKE. Organism: Homo sapiens.

- Downstream: TLR5 activates (+) MYD88 by physical interaction [Kawai 2006, PMID 16410796]
- Interacts with: MYD88 (IP) [PMID 17583698]